Organism: Hydrogenobaculum sp. (strain Y04AAS1)

Sub-pathway: glycine from L-serine
Step 1 of 1: Serine hydroxymethyltransferase, gene glyA (HY04AAS1_0499), UniProt B4U7S5, EC 2.1.2.1
  (6R)-5,10-methylene-5,6,7,8-tetrahydrofolate + glycine + H2O = (6S)-5,6,7,8-tetrahydrofolate + L-serine [RHEA:15481]
  Cofactors: pyridoxal 5'-phosphate
  Location: Cytoplasm
  Function: Catalyzes the reversible interconversion of serine and glycine with tetrahydrofolate (THF) serving as the one-carbon carrier. This reaction serves as the major source of one-carbon groups required for the biosynthesis of purines, thymidylate, methionine, and other important biomolecules. Also exhibits THF-independent aldolase activity toward beta-hydroxyamino acids, producing glycine and aldehydes, via a retro-aldol mechanism.
  Evidence for the pathway: by sequence model

Pathway: glycine biosynthesis (amino-acid biosynthesis) in Hydrogenobaculum sp. (strain Y04AAS1).
